Organism: Homo sapiens
Source: Almen2009, classes

Members (11):
1. SLC38A10, SLC38A11, SLC38A2, SLC38A3, SLC38A4, SLC38A5, SLC38A6, SLC38A7, SLC38A8, SLC38A9, TMEM104

Category: APC;SLC;SLC38